IL6 (Homo sapiens): relations recorded in Comparative Toxicogenomics Database (part 2 of 3)
This database curates links between chemicals and genes. Its gene-to-gene pairs are inferred by rule, often only because both genes are linked to the same chemical, so the cited papers may not show a direct effect.

IL6 has its state changed by EGF [PMID 1502195, 15379866, 16606632, 17805209, 20388727, 21533553 and 1 more]; EGR1 [PMID 29787794]; EPO [PMID 17079650, 22013135]; ESR1 [PMID 12538720, 14766238, 15304054, 15528032, 15983630, 16061840 and 20 more]; ESRRA [PMID 12538720, 15528032, 15983630, 17266178, 17532054, 19401270 and 4 more]; F2 [PMID 2125206, 10619928, 11518271, 16134523, 17000234, 17291400 and 3 more]; F2R [PMID 16134523, 17000234, 22207716, 22546503]; F2RL3 [PMID 16134523, 17000234, 22207716, 22546503]; F3 [PMID 17450221]; FADS1 [PMID 20436887, 21457203]; FAM66C [PMID 14766238, 15304054, 15528032, 17665966, 21682256, 22036992 and 9 more]; FANCA [PMID 37483096]; FCAMR [PMID 23159501, 23159502, 25219656, 28355232, 31268311]; FGF19 [PMID 21127259, 22268002, 31195089]; FGF20 [PMID 12360478, 15379866, 20388727, 21533553, 21803157]; FGF21 [PMID 14766238, 15304054, 15528032, 15902306, 17665966, 21682256 and 9 more]; FGF23 [PMID 12753408, 15264182, 15917335, 16020653]; FGF8 [PMID 12538720, 15528032, 15983630, 17266178, 17532054, 19401270 and 3 more]; FGF9 [PMID 12538720, 15528032, 15983630, 16134523, 17000234, 17266178 and 8 more]; FGFR4 [PMID 15750181, 21127259, 31195089]; FLOT1 [PMID 17301066, 19580863, 20490462, 22273745, 22300531, 22669515 and 7 more]; FLOT2 [PMID 17301066, 19580863, 20490462, 22273745, 22300531, 22669515 and 7 more]; FSHB [PMID 8263139, 12538720, 15528032, 15983630, 16134523, 16317058 and 35 more]; G3BP1 [PMID 14766238, 15304054, 15528032, 17665966, 21682256, 22036992 and 9 more]; GC [PMID 6894152, 12753408].
IL6 has its state changed by GCLC [PMID 7536360, 11673643, 12504668, 16599007, 17079650, 17724089 and 11 more]; GCLM [PMID 12975258, 17079650, 17724089, 32715377]; GDF9 [PMID 12538720, 15528032, 15983630, 17266178, 17532054, 19401270 and 4 more]; GEMIN4 [PMID 11216681, 15744755, 17301066, 17450221, 17618502, 17630318 and 43 more]; GNRH1 [PMID 16134523, 17000234, 19261682, 22546503]; GPX1 [PMID 8824885, 9378980, 10022265, 19457452, 19706323, 24759736 and 4 more]; GRB14 [PMID 11216681, 15744755, 17301066, 17450221, 17618502, 17630318 and 40 more]; GSDME [PMID 35925383]; GSK3B [PMID 17079650, 25246272]; GSS [PMID 17079650, 18487201]; GSTA1 [PMID 16134523, 16890185, 17000234, 17079650, 22546503, 23650189]; GSTA3 [PMID 16134523, 17000234, 18426392, 22546503, 23650189]; GSTM1 [PMID 17079650, 21925487, 25420021]; GSTM2 [PMID 10905636, 15379866, 20388727, 21533553, 21803157]; GSTM3 [PMID 10905636, 15379866, 20388727, 21533553, 21803157]; GSTO1 [PMID 12928150, 16930657, 24140498]; GSTP1 [PMID 8584542, 11216681, 15744755, 17301066, 17450221, 17618502 and 47 more]; GSTT1 [PMID 23747713, 36850003]; HCAR2 [PMID 16386710, 17763283]; HCAR3 [PMID 16386710, 17763283]; HFE [PMID 7524564, 15345140, 16462769, 18006204, 19019021, 19183270 and 20 more]; HIF1A [PMID 15379866, 17312168, 20042640, 20388727, 20600219, 21533553 and 1 more]; HLF [PMID 23263486, 36850003]; HMGB1; HMOX1 [PMID 12690112, 15226216, 15379866, 15602829, 16462769, 16595661 and 11 more].
IL6 has its state changed by HNF1B [PMID 14766238, 15304054, 15528032, 17665966, 21682256, 22036992 and 9 more]; HNF4G [PMID 23263486, 36850003]; HNRNPL [PMID 35258167]; HPGD [PMID 15379866, 19584167, 20388727, 21533553, 21803157]; HRAS [PMID 14971653, 25448439]; HRH2 [PMID 29452068]; HSD11B1 [PMID 15877012, 16054388, 16255036, 16751407, 21146893, 21453287 and 3 more]; HSD17B1 [PMID 12538720, 15528032, 15983630, 16054388, 17266178, 17532054 and 5 more]; HSD17B12 [PMID 12538720, 15528032, 15983630, 16166196, 17266178, 17280614 and 6 more]; HSD17B2 [PMID 12538720, 15528032, 15983630, 16054388, 17266178, 17532054 and 4 more]; HSD17B4 [PMID 12538720, 15528032, 15983630, 16054388, 17266178, 17532054 and 4 more]; HSD17B7 [PMID 12538720, 15528032, 15983630, 16054388, 17266178, 17532054 and 4 more]; HSD3B1 [PMID 16054388, 16134523, 17000234, 22546503]; HSPA1A [PMID 16002475, 22404339, 29787794, 31730894, 31748929]; HSPA1B [PMID 16513158, 16606632]; HTN3 [PMID 9378980, 10022265, 18975018, 19457452, 19706323, 24759736 and 4 more]; HTR1D [PMID 15802305, 17203304]; HTR3A [PMID 15802305]; HTR4 [PMID 15802305]; HTR7 [PMID 15802305]; IAPP [PMID 9378980, 10022265, 19457452, 19706323, 23793354, 24759736 and 4 more]; IFNA1 [PMID 16005709, 16568373, 16606632, 35147423]; IFNA13 [PMID 16005709, 16568373, 16606632, 35147423]; IFNG [PMID 9378980, 10022265, 16568373, 16606632, 19306086, 19457452 and 10 more]; IGF1 [PMID 9378980, 10022265, 12538720, 14766238, 15304054, 15528032 and 39 more].
IL6 has its state changed by IGF1R [PMID 23263486, 36850003]; IGF2 [PMID 12538720, 15528032, 15983630, 17266178, 17532054, 19401270 and 4 more]; IL10 [PMID 7582491, 12548226, 15379866, 20388727, 21533553, 21803157]; IL13 [PMID 9378980, 10022265, 19457452, 19706323, 24518246, 24759736 and 4 more]; IL1A [PMID 1502195, 8218930, 9278552, 10820229, 15167967, 15379866 and 5 more]; IL1B [PMID 1502195, 1515551, 7582491, 8584542, 9266823, 9378980 and 47 more]; IL1F10 [PMID 11216681, 15744755, 17301066, 17450221, 17618502, 17630318 and 40 more]; IL1RN [PMID 11216681, 15744755, 17301066, 17450221, 17618502, 17630318 and 43 more]; IL4 [PMID 10820229]; INHBB [PMID 23263486, 36850003]; INS [PMID 3511099, 7956951, 8725009, 8895337, 9378980, 9589670 and 45 more]; ITCH [PMID 35385713]; ITGB3 [PMID 15802305, 16724005, 17203304]; JAG1 [PMID 35385713]; KCND2 [PMID 14766238, 15304054, 15528032, 17665966, 21682256, 22036992 and 9 more]; KCNQ1 [PMID 11216681, 15744755, 17301066, 17450221, 17618502, 17630318 and 40 more]; KDM7A-DT [PMID 34773593]; KEAP1 [PMID 17079650, 21972102]; KLF4 [PMID 17079650, 21833590]; KPNA4 [PMID 36515797]; LEP [PMID 10965932, 16134523, 16606632, 17000234, 19263519, 19849856 and 1 more]; LEPR [PMID 16134523, 17000234, 19849856, 22546503]; LHB [PMID 8263139, 12538720, 15528032, 15983630, 16134523, 16317058 and 21 more]; LINC01588 [PMID 35258167]; LPL [PMID 14766238, 15304054, 15528032, 17665966, 20628023, 21682256 and 9 more].
IL6 has its state changed by LSS [PMID 21106941, 33760381]; MAF [PMID 23263486, 36850003]; MAOA [PMID 15802305, 18405062]; MAPK1; MAPK14 [PMID 23851002]; MAPK3; MAPK8 [PMID 22171160]; MAPKAPK2 [PMID 23851002]; MCOLN1 [PMID 16606632, 20864526]; MIR134 [PMID 34773593]; MIR149 [PMID 11216681, 15744755, 17301066, 17450221, 17618502, 17630318 and 41 more]; MIR17 [PMID 37483096]; MIR182 [PMID 16606632, 22045813]; MIR183 [PMID 16606632, 22045813]; MIR214 [PMID 35481549]; MIR217 [PMID 33283391]; MIR218-2 [PMID 28864214]; MIR23B [PMID 14766238, 15304054, 15528032, 17665966, 21682256, 22036992 and 9 more]; MIR330 [PMID 33049095]; MIR671 [PMID 36515797]; MIR96 [PMID 16606632, 22045813]; MPO [PMID 1666626, 17079650, 22302391, 23559866, 25531135, 26262998 and 4 more]; MT1A [PMID 21172416, 22995156]; MT2A [PMID 20303360, 21172416, 21328412]; MTHFR [PMID 2107032, 16321374, 19727391, 23285694, 24241962, 24444433 and 2 more].
IL6 has its state changed by MVK [PMID 17075836, 24073415]; MYC [PMID 12226097, 17079650]; N6AMT1 [PMID 21193388, 24140498]; NAMPT [PMID 12538720, 15528032, 15983630, 16134523, 17000234, 17266178 and 7 more]; NAT2 [PMID 11216681, 14766238, 15304054, 15528032, 15744755, 17301066 and 54 more]; NBDY [PMID 16606632, 23720494]; NFAT5 [PMID 23263486, 36850003]; NFE2L2 [PMID 11287661, 17079650, 19608619, 20124447, 22546375, 24211276 and 3 more]; NFKB1 [PMID 22171160]; NGB [PMID 16606632, 19154338, 35065218]; NLRP3 [PMID 28056339]; NNMT [PMID 17079650, 31909875]; NOG [PMID 16134523, 17000234, 20639315, 22546503]; NOS2 [PMID 15379866, 20388727, 21147091, 21533553, 21803157]; NQO1 [PMID 9343371, 9378980, 10022265, 15044633, 17079650, 19457452 and 8 more]; NR0B2 [PMID 14766238, 15304054, 15528032, 17665966, 21682256, 22036992 and 9 more]; NR1I2 [PMID 14766238, 15304054, 15528032, 17665966, 21682256, 22036992 and 10 more]; NR3C1 [PMID 16255036, 17716631]; NR3C2 [PMID 16255036, 16566900]; NR5A1 [PMID 16134523, 17000234, 20045459, 22546503]; NUPR1 [PMID 14766238, 15304054, 15528032, 16822955, 17665966, 21682256 and 9 more]; OTUB1 [PMID 17079650, 35234341]; OXT [PMID 16255036, 16554389]; PAEP [PMID 15852231, 16134523, 17000234, 22546503]; PAPPA [PMID 16134523, 17000234, 20130263, 22546503].
IL6 has its state changed by PARK7 [PMID 17079650, 18331584]; PARP1 [PMID 15802305, 21990073]; PDGFA [PMID 15379866, 19201774, 20388727, 21533553, 21803157]; PDGFRB [PMID 17079650, 29857117]; PIGR [PMID 23159501, 23159502, 25219656, 28355232, 31268311]; PIK3R3 [PMID 34773593]; PKM [PMID 14766238, 15304054, 15528032, 17665966, 21682256, 22036992 and 9 more]; PLA2G5 [PMID 9495842, 20436887, 21457203]; PLD1 [PMID 15379866, 17640750, 20388727, 21533553, 21803157]; PLD2 [PMID 15379866, 17640750, 20388727, 21533553, 21803157]; POMC [PMID 2831029, 9881897, 16134523, 16255036, 16551645, 17000234 and 5 more]; PON1 [PMID 17079650, 20079818, 23747713, 36850003]; PON2 [PMID 14766238, 15304054, 15528032, 16185677, 17665966, 21682256 and 9 more]; PON3 [PMID 17079650, 20079818]; POR [PMID 9378980, 10022265, 19457452, 19706323, 20561902, 21215309 and 8 more]; PPARA [PMID 14766238, 15304054, 15528032, 17665966, 20404010, 21682256 and 9 more]; PPARG [PMID 14766238, 15304054, 15528032, 17665966, 17763283, 21682256 and 10 more]; PPCDC [PMID 16606632, 23720494]; PRDX1 [PMID 9378980, 10022265, 19457452, 19706323, 24759736, 26372664 and 3 more]; PRKAA2 [PMID 11216681, 15744755, 17301066, 17450221, 17618502, 17630318 and 40 more]; PRKAG2 [PMID 23263486, 36850003]; PRKCD [PMID 9378980, 10022265, 19457452, 19706323, 24759736, 25523949 and 4 more]; PRL [PMID 2943108, 12538720, 12650681, 15528032, 15983630, 16134523 and 9 more]; PRNCR1 [PMID 33049095]; PRNP [PMID 9378980, 10022265, 17112476, 19457452, 19706323, 24759736 and 4 more].
IL6 has its state changed by PSEN1 [PMID 11216681, 15744755, 16606632, 17301066, 17450221, 17618502 and 42 more]; PTGDS [PMID 16386710, 17763283]; PTGES [PMID 15379866, 17369862, 19428335, 20042640, 20388727, 21533553 and 1 more]; PTGES2 [PMID 15379866, 20388727, 21533553, 21803157]; PTGS1 [PMID 10231640, 10718109, 14508638, 15379866, 16386710, 16894348 and 6 more]; PTGS2 [PMID 7575673, 8621535, 8662662, 9266823, 9705326, 10231640 and 58 more]; PTH [PMID 12753408, 15891005]; PTMA [PMID 17079650, 19442654]; PTPRD [PMID 11216681, 15744755, 17301066, 17450221, 17618502, 17630318 and 40 more]; PVT1 [PMID 32830409]; RAD50 [PMID 16134523, 17000234, 21520325, 22546503]; RARRES2; RBP4 [PMID 14766238, 15304054, 15528032, 17665966, 21682256, 22036992 and 9 more]; RDH10 [PMID 16982809, 17763283]; REG3A [PMID 37209277]; RELA [PMID 21533553, 24844442, 27427241, 29787794]; RETN [PMID 14671216, 14766238, 15304054, 15528032, 17665966, 21682256 and 9 more]; RFK [PMID 17079650, 21308351]; RNASEL [PMID 14766238, 15304054, 15528032, 17665966, 21682256, 22036992 and 9 more]; RNF31 [PMID 34416243]; SAMSN1 [PMID 23159501, 23159502, 25219656, 28355232, 31268311]; SCO1 [PMID 2107032, 21563821, 23285694]; SCO2 [PMID 2107032, 21563821, 23285694, 23345593]; SDR16C5 [PMID 17763283, 27793605]; SELENBP1 [PMID 2107032, 9378980, 10022265, 21878375, 23285694, 23720494 and 2 more].
IL6 has its state changed by SFMBT1 [PMID 23263486, 36850003]; SGK2 [PMID 14766238, 15304054, 15528032, 17665966, 21682256, 22036992 and 9 more]; SIGIRR [PMID 19948160]; SIRT1 [PMID 15379866, 20388727, 20844277, 21533553, 21803157, 23257246]; SIRT4 [PMID 24603126]; SIRT6 [PMID 9378980, 10022265, 19457452, 19706323, 24759736, 26372664 and 4 more]; SLC11A2 [PMID 12388109, 16606632, 19263519, 19306086, 21172416, 22562489 and 2 more]; SLC13A5 [PMID 17665966, 32634519]; SLC16A1 [PMID 19023563, 25053413]; SLC19A1 [PMID 16321374, 19727391, 24444433, 25078587, 27605418]; SLC19A3 [PMID 16385087, 26528626, 34481870, 34773593, 35481549, 36515797]; SLC22A1 [PMID 9260930, 11388889, 12110607, 15630180, 16141367, 16142924 and 27 more]; SLC22A12 [PMID 14694169, 20639259, 21272127, 21449597, 33007874, 36850003]; SLC22A2 [PMID 9260930, 12110607, 16141367, 16385087, 17220237, 19740083 and 9 more]; SLC22A23 [PMID 28597291, 34481870, 34773593, 35481549, 36515797]; SLC22A3 [PMID 9830022, 10966924, 12110607, 12411423, 16141367, 16385087 and 9 more]; SLC22A6 [PMID 10388637, 10393680, 10772282, 12388633, 12472777, 15379866 and 13 more]; SLC22A7 [PMID 12065749, 15901346, 16321374, 19727391, 24444433, 27605418]; SLC22A8 [PMID 16098483, 16321374, 17266178, 19727391, 21244849, 23504962 and 6 more]; SLC22A9 [PMID 10388637, 10393680, 10772282, 12388633, 15379866, 16537180 and 2 more]; SLC28A1 [PMID 18443271, 19139132]; SLC29A1 [PMID 16868479, 17695509, 18383843, 18992248, 28007550]; SLC29A4 [PMID 20858707, 34481870, 34773593, 35481549, 36515797]; SLC2A1 [PMID 14766238, 15304054, 15528032, 17064664, 17665966, 21265952 and 14 more]; SLC2A9 [PMID 18327256, 18327257, 22132990, 36850003].
IL6 has its state changed by SLC30A1 [PMID 16606632, 18615482]; SLC30A10 [PMID 19263519, 22926781, 24576911, 26628504, 28860195]; SLC30A2 [PMID 16606632, 17065149, 17126599, 17349999, 19494234, 19496757]; SLC30A3 [PMID 16606632, 17349999]; SLC30A5 [PMID 16606632, 17234632]; SLC30A8 [PMID 16606632, 16984975]; SLC31A1 [PMID 2107032, 23285694, 25594011, 32278528]; SLC31A2 [PMID 2107032, 23285694, 24522273]; SLC39A1 [PMID 11301334, 12888280, 14525987, 15322118, 16606632, 17126599 and 1 more]; SLC39A14 [PMID 19263519, 21172416, 24576911, 28860195, 28904291]; SLC39A2 [PMID 17079650, 18385089]; SLC39A4 [PMID 12801924, 14709598, 15322118, 16606632, 17126599, 17202136]; SLC39A6 [PMID 12839489, 16606632, 17126599, 18272141]; SLC39A8 [PMID 7536360, 16606632, 18390834, 18556457, 20399800, 20934533 and 9 more]; SLC40A1 [PMID 19263519, 22178646]; SLC45A4 [PMID 9378980, 10022265, 19457452, 19706323, 24759736, 26372664 and 4 more]; SLC46A1 [PMID 16321374, 19727391, 21879757, 24444433, 27605418]; SLC47A1 [PMID 16385087, 19172157, 21172416, 22419765, 24001450, 27871888 and 4 more]; SLC47A2 [PMID 16385087, 21172416, 22419765, 24001450, 27871888, 34481870 and 3 more]; SLC5A1 [PMID 14766238, 15304054, 15528032, 17665966, 21682256, 22036992 and 9 more]; SLC6A2 [PMID 24841869, 29908239, 34481870, 34773593, 35481549, 36515797]; SLC6A3 [PMID 17250655, 24841869, 29908239, 34481870, 34773593, 35481549 and 1 more]; SLC6A4 [PMID 15802305, 17203304]; SLC7A11 [PMID 17079650, 35234341]; SLC8A1 [PMID 10329968, 22287454, 35623502].
IL6 has its state changed by SLCO1A2 [PMID 15630180, 16321374, 16426496, 16532021, 16702441, 17191106 and 15 more]; SLCO1B1 [PMID 8584542, 11216681, 15630180, 15744755, 16321374, 16387846 and 75 more]; SLCO1B3 [PMID 11216681, 15630180, 15744755, 16387846, 16426496, 16532021 and 66 more]; SLCO2A1 [PMID 15630180, 16426496, 16532021, 17191106, 17433488, 17588137 and 10 more]; SLCO2B1 [PMID 11288978, 15630180, 16387846, 16426496, 16532021, 17191106 and 19 more]; SLCO5A1 [PMID 15630180, 16426496, 16532021, 17191106, 17433488, 17588137 and 10 more]; SMAD2 [PMID 16134523, 17000234, 22546503]; SMAD3 [PMID 16134523, 17000234, 22546503]; SMIM1 [PMID 2107032, 23285694, 23720494]; SMOX [PMID 23707493, 30204913]; SNCA [PMID 9378980, 10022265, 17079650, 19032594, 19457452, 19706323 and 11 more]; SOCS3 [PMID 7510216, 7512451, 8140422, 8626374, 8662795, 31748929]; SOD1 [PMID 8584542, 8824885, 9378980, 10022265, 19243126, 19457452 and 6 more]; SOD2 [PMID 9378980, 10022265, 10464329, 11216681, 11297530, 12538496 and 66 more]; SP1 [PMID 7536360, 18556457, 20399800, 20934533, 21842098, 28288823 and 3 more]; STAR [PMID 11851725, 12368294, 15863358, 28739487]; STC1 [PMID 23263486, 36850003]; SULT1A1 [PMID 23159501, 23159502, 24307569, 25219656, 31268311]; SULT1E1 [PMID 12538720, 15528032, 15983630, 17266178, 17532054, 19401270 and 3 more]; TAB2 [PMID 11216681, 15744755, 17301066, 17450221, 17618502, 17630318 and 39 more]; TAC1; TBC1D1 [PMID 18931681, 25815690, 29031535, 30625377, 32905826, 37142143 and 1 more]; TBX19 [PMID 16255036, 16390921]; TF [PMID 1375080, 8782865, 10619928, 19263519]; TGFB1 [PMID 11260395, 12538720, 14732287, 15528032, 15983630, 16134523 and 13 more].
IL6 has its state changed by TGFBI; THRA [PMID 32223187]; TLR2 [PMID 20549640, 24035785]; TLR4 [PMID 10474051, 15526270, 23266719, 27183587, 28599265, 31654708 and 1 more]; TLR5 [PMID 24035785]; TMEM171 [PMID 23263486, 36850003]; TNF [PMID 1515551, 1993070, 7532385, 7534305, 7956951, 8584542 and 75 more]; TNFAIP3 [PMID 34416243]; TNFRSF1A [PMID 28864214]; TNFSF10 [PMID 11750847, 35147423]; TP53 [PMID 12967322, 17079650]; TP63 [PMID 23159501, 23159502, 25219656, 25566987, 31268311]; TPH1 [PMID 15802305, 17203304, 18405062]; TRIM46 [PMID 23263486, 36850003]; TRPM7 [PMID 16606632, 21172416, 30770447, 32080757, 37483096]; TRPV1 [PMID 11216681, 15744755, 17301066, 17450221, 17618502, 17630318 and 40 more]; TRPV5 [PMID 16606632, 21172416, 23968883]; TRPV6 [PMID 16606632, 19263519, 21146870, 21172416, 23968883]; TYR [PMID 17079650, 20685355]; UBE2E2 [PMID 11216681, 15744755, 17301066, 17450221, 17618502, 17630318 and 40 more]; UBE2Q2 [PMID 23263486, 36850003]; UCA1 [PMID 36515797]; UOX [PMID 16313266, 36850003]; USP18 [PMID 33930521]; VDR [PMID 7524564, 15345140, 16462769, 18006204, 19019021, 19183270 and 20 more].
IL6 has its state changed by VEGFA [PMID 9378980, 10022265, 15379866, 19457452, 19706323, 20388727 and 11 more]; VIP [PMID 16134523, 17000234, 19926922, 22546503]; VPS26A [PMID 11216681, 15744755, 17301066, 17450221, 17618502, 17630318 and 40 more]; XDH [PMID 9091892, 19158351, 22036979, 36850003]; XPC [PMID 11216681, 15744755, 17301066, 17450221, 17618502, 17630318 and 40 more]; YWHAZ [PMID 14766238, 15304054, 15528032, 17665966, 21682256, 22036992 and 9 more].
IL6 is affected by (+)-catechin [PMID 26187476]; (+)-epicatechin-3-O-gallate [PMID 26187476]; (-)-anisomycin [PMID 36928891]; (-)-demecolcine [PMID 23649840]; (-)-epigallocatechin 3-gallate [PMID 18025290, 18209571, 20471814, 20816778, 22079256, 26187476 and 2 more]; (-)-matairesinol [PMID 25100250]; (1->3)-beta-D-glucan [PMID 10072544, 12225373, 12946449, 15196211, 15618177, 16192389 and 9 more]; (20S)-ginsenoside Rg3 [PMID 29412148]; (20S)-ginsenoside Rh1 [PMID 29412148]; (20S)-ginsenoside Rh2 [PMID 29412148]; (E)-roxithromycin [PMID 17524151]; (R)-adrenaline [PMID 10588509]; (R)-noradrenaline [PMID 18636164]; (R)-pantothenic acid [PMID 19397697]; (R,R,R)-alpha-tocopherol [PMID 24296301]; (S)-naringenin [PMID 36235125]; 1,2,5,6,9,10-hexabromocyclododecane [PMID 26718265, 37923287]; 1,2-dihexadecanoyl-sn-glycero-3-phosphocholine [PMID 19041333]; 1,4-benzoquinone [PMID 17572062]; 1,7-dimethylxanthine [PMID 19962977]; 1-chloro-2,4-dinitrobenzene [PMID 11378323, 18652873, 19647056, 22245253, 24964617, 28941582]; 1-nitropyrene [PMID 19041380, 19879285]; 14-Deoxy-11,12-didehydroandrographolide [PMID 27089844]; 15-deoxy-delta(12,14)-prostaglandin J2 [PMID 12604364, 12847270, 16413037]; 15-oxo-ETE [PMID 25450232].
IL6 is affected by 17beta-estradiol [PMID 10731640, 12538720, 15528032, 15983630, 16298037, 17266178 and 10 more]; 17beta-hydroxy-5alpha-androstan-3-one [PMID 14532843, 15953861, 16317058]; 1H-imidazole [PMID 29953848]; 2,2',4,4'-Tetrabromodiphenyl ether [PMID 19211157, 24296301, 25305463, 26808241, 30202865]; 2,2'-bipyridine [PMID 24570342]; 2,2,2-trichloroethanol [PMID 23041168]; 2,3,7,8-tetrachlorodibenzodioxine [PMID 9224809, 16263508, 18617548, 18691609, 20511231, 21104991 and 11 more]; 2-(2-amino-3-methoxyphenyl)chromen-4-one [PMID 10469353, 11410519, 12016129, 12690112, 12794122, 17388968 and 15 more]; 2-hydroxyethyl methacrylate [PMID 19176594]; 2-methylserotonin [PMID 15802305]; 2-palmitoylglycerol [PMID 37199045]; 2-tert-butylhydroquinone [PMID 25305463, 34023435]; 2-trans,6-trans,10-trans-geranylgeranyl diphosphate [PMID 16511915, 17075836]; 25-hydroxycholesterol [PMID 11851725]; 27-Hydroxycholesterol [PMID 11851725, 28739487]; 3,3',4,4',5-pentachlorobiphenyl [PMID 19265715, 26519613, 27663891, 28351761, 30312631, 30768972 and 3 more]; 3,3',4,4'-tetrachlorobiphenyl [PMID 26519613, 30935970]; 3,3',5,5'-tetrabromobisphenol A [PMID 20077215, 25461914, 26718265, 27592553, 30055667, 31332466]; 3,3',5-triiodo-L-thyronine [PMID 32223187]; 3,3'-diindolylmethane [PMID 18025290]; 3-Nitrobenzanthrone [PMID 34036453]; 3-Nitrofluoranthene [PMID 19879285]; 3-isobutyl-1-methyl-7H-xanthine [PMID 16997883, 28628672]; 3-methyladenine [PMID 28867211, 29781141]; 3-methylcholanthrene [PMID 14993811, 23396138, 29554273].
IL6 is affected by 4',5,7-Trimethoxyflavone [PMID 24134915]; 4'-epidoxorubicin [PMID 17914082, 19060235]; 4'-hydroxydiclofenac [PMID 29777833]; 4,4'-sulfonyldiphenol [PMID 31601247]; 4-(N-nitrosomethylamino)-1-(3-pyridyl)butan-1-one [PMID 15762874]; 4-(ethoxymethylene)-2-phenyloxazol-5-one [PMID 17763283]; 4-hydroxy-TEMPO [PMID 24296301]; 4-octylphenol [PMID 37207816]; 4-phenylbutyric acid [PMID 17709599, 28245985]; 5'-phosphopyridoxal-6-azobenzene-2,4-disulfonic acid [PMID 24793913]; 5-aza-2'-deoxycytidine [PMID 18025290]; 5-azacytidine [PMID 18158872, 18443271]; 5-fluorouracil [PMID 18344199, 18523641, 35147423]; 5-formyltetrahydrofolic acid [PMID 24444433]; 6-anilino-5,8-quinolinedione [PMID 35122928]; 6-bromoindirubin-3'-oxime [PMID 19727391]; 6-chloro-2,3,4,9-tetrahydro-1H-carbazole-1-carboxamide [PMID 37436145]; 6alpha-methylprednisolone [PMID 19192274]; 7,8-dihydroxycoumarin [PMID 37209277]; 7,9-dihydro-1H-purine-2,6,8(3H)-trione [PMID 36850003]; 7-ketocholesterol [PMID 18515973, 24895526]; 8-Br-cAMP [PMID 16997883]; 8-OH-DPAT [PMID 15802305]; AKB48 [PMID 30550854]; ATP [PMID 17707769, 24793913, 24849676, 26104857, 26522449, 33851234 and 1 more].
IL6 is affected by Alkannin [PMID 30924981]; Aluminum [PMID 27816692]; Ammothamnine [PMID 34459104]; Angiotensin II [PMID 38230784]; Archazolid B [PMID 25218289]; Arkin (TN) [PMID 9004165]; Arsenic [PMID 10828279, 12928151, 24348802, 31309260, 31775542, 33736254 and 2 more]; Arsenic Trioxide [PMID 12492118, 12560223, 16214333, 22422340, 22465848, 24140498 and 7 more]; Atractylodin [PMID 34152691]; Aurin [PMID 25477506]; BAY11-7085 [PMID 16606632, 17636246, 35122928]; BAYu9773 [PMID 19118273]; Bardoxolone methyl [PMID 26918785]; Bavachinin [PMID 37358659]; Benzo[ghi]perylene [PMID 35182551]; Benzoyl peroxide [PMID 11403239]; Bisphenol A diglycidyl ether [PMID 29162556]; CGP 52608 [PMID 28238834]; CH-223191 [PMID 23625689, 24184330, 29753051, 35182551]; Ca ++ [PMID 11238657, 20682585]; Calcimycin [PMID 11238657, 12789233, 17191106, 17588137, 18958421, 19118619 and 8 more]; Calphostin C [PMID 11076827, 16532021]; Chikusetsusaponin-IV [PMID 31004595]; Chitosamine [PMID 16822504, 20113495, 20307528, 20737476]; Copper [PMID 2107032, 23285694, 24690739, 27816692, 30911355].
IL6 is affected by Curcumol [PMID 32344006]; Cyclopamine [PMID 30578886]; DDT [PMID 31542660]; Dasatinib [PMID 17962511, 20579391]; Dictamnine [PMID 34861243]; Didecyldimethylammonium [PMID 32763356]; Docetaxel [PMID 15623590, 18523641]; Dulaglutide [PMID 32004530]; Eicosapentaenoic Acid [PMID 16702388]; Fargesin [PMID 30919561]; GW 3965 [PMID 16107141]; GW 4064 [PMID 30611723, 31437187]; GW 7647 [PMID 30611723]; Galactose [PMID 22687555, 29412148]; Gastrodin [PMID 26634892]; Glucosamine [PMID 16822504, 20113495, 20307528, 20737476]; Glucose [PMID 14766238, 15304054, 15528032, 17665966, 20578705, 21682256 and 16 more]; Gly-His-Lys [PMID 23285694]; Glyphosate [PMID 31677563, 31874349, 35388968, 37047296]; Goe 6976 [PMID 16532021, 26763395]; Gold [PMID 28433809]; HU-308 [PMID 34537380]; Honokiol [PMID 32032644]; JTE-013 [PMID 26518876]; JWH-133 [PMID 30943136].
IL6 is affected by KT 5823 [PMID 35122928]; L-ascorbic acid [PMID 32810504, 35349355]; L-proline betaine [PMID 32417162]; LY294002 [PMID 20600219, 21131394, 21474332, 27295300, 32613688]; Licochalcone B [PMID 33647349]; Manganese [PMID 19263519]; Mercury [PMID 18393961]; Methylthiouracil [PMID 26298005]; Miglitol [PMID 20667563]; Monobutylphthalate [PMID 30398665, 32015430, 37121744]; Monocyte locomotion inhibitory factor [PMID 16374615]; N(alpha)-methyl-L-tryptophan [PMID 31054353]; N,N,N',N'-tetrakis(2-pyridylmethyl)ethylenediamine [PMID 18615482]; N,N-dimethylacetamide [PMID 27782292]; N-acetyl-L-cysteine [PMID 9378980, 10022265, 12690112, 16757516, 17922515, 20801209 and 21 more]; N-benzyloxycarbonyl-L-leucyl-L-leucyl-L-leucinal [PMID 11893605, 18457675, 31806706]; N-formyl-L-methionyl-L-leucyl-L-phenylalanine [PMID 12946449]; N-methyl-4-phenylpyridinium [PMID 11950692, 19794909, 22919443, 26114860, 28939911, 30686998 and 12 more]; N-tosyl-L-phenylalanyl chloromethyl ketone [PMID 10616907, 12016129]; NS-398 [PMID 12946449, 15379866, 17709599, 19580863, 21779360]; Niacin [PMID 17516992]; Nicotine [PMID 18082304, 20943775, 23199342, 28065790, 29673796]; Nicotinic acid [PMID 17516992]; Nonidet P-40 [PMID 26552463]; Obacunone [PMID 25592883].
IL6 is affected by PhIP [PMID 20702593]; Phosphorus [PMID 17715259]; Platelet Activating Factor [PMID 32830409]; Polystyrenes [PMID 23274767, 25102311, 26585375, 35833596, 36503103]; Primycin [PMID 28916286]; Punicalagin [PMID 33720461]; Resveratrol [PMID 15135313, 16150460, 16490592, 16813520, 16973825, 17164350 and 69 more]; Rosiglitazone [PMID 16644639, 18541328, 21893696, 32593899]; Rutecarpine [PMID 25633564, 36928891]; S-(1,2-dichlorovinyl)-L-cysteine [PMID 35811015]; SB 203580 [PMID 1970628, 10704466, 12016129, 12794122, 15251176, 16532021 and 30 more]; SB-202190 [PMID 11410519, 18209571, 19401270, 21162728, 24844442, 27427241 and 3 more]; Selenium [PMID 21481475]; Silver [PMID 20064793, 22342292, 22820426, 23804405, 26968431]; Sodium salicylate [PMID 23504962]; StemRegenin 1 [PMID 26160960]; Talc [PMID 21485829]; Tanshinone I [PMID 29906494, 35304817]; Temsirolimus [PMID 22532600]; Terfenadine [PMID 12925206]; Tetramethylthiourea [PMID 9378980, 10022265]; Thioctic Acid [PMID 28433809]; Tigecycline [PMID 19874226]; Tiron [PMID 20934533, 22915474]; Tolmetin glucuronide [PMID 26528891].
IL6 is affected by Tomentosin [PMID 32227673]; Trachelogenin [PMID 25100250]; Trolox [PMID 16757516, 29217270]; Tryptanthrine [PMID 32173427]; Tungsten carbide [PMID 18078969]; U0126 [PMID 12016129, 18209571, 20600219, 22053092, 23661232, 25128825 and 4 more]; UTP [PMID 24793913, 24849676]; VX-745 [PMID 12393542]; Vanadium [PMID 9344885, 15159208]; Verapamil [PMID 20682585]; Vincristine [PMID 16001973, 23649840, 34286406]; Vitamin E [PMID 16797527, 20370442, 35349355]; Zinc deficiency [PMID 16472982, 16606632, 18215484, 18316168, 20427734, 27816692 and 2 more]; acalabrutinib [PMID 32503877]; acetaldehyde [PMID 17050345, 17952619]; acetate ester [PMID 25053413]; acetic anhydride [PMID 25053413]; acetoacetic acid [PMID 17665966]; acetylsalicylic acid [PMID 14742690, 15379866, 19595669, 19896470]; acid [PMID 19074641]; acrolein [PMID 16860297, 21265103, 22961095, 25145656, 30204913, 36055550]; acteoside [PMID 21756928]; actinomycin D [PMID 11216681]; aflatoxin B1 [PMID 28965971, 37030333]; albuterol [PMID 18362475, 20388727].